Organism: Arabidopsis thaliana
EC: 2.7.1.33
Copies in the complex: 2

## Function
Catalyzes the phosphorylation of pantothenate the first step in CoA biosynthesis. May play a role in the physiological regulation of the intracellular CoA concentration. Functionally redudant with PANK2.

Enzyme or complex: Pantothenate kinase 1 (PANK1, UniProt O80765)